chinmo (Chronologically inappropriate morphogenesis)
Drosophila melanogaster, DroID transcription factor to gene interactions

Targets from modENCODE-24-JAN-11 (2354):
FIG4, CG5653, ppk26, CG11251, fig, Ets96B, CG11379, KLHL18, CG9588, CG32191, CG14435, Cyp6a2, CG10019, PLCXD, HHEX, Hpf1, CG18744, CG15546, NimC3, Hs3st-B, Nepl5, Lst8, CG4653, Ask1, CG15676,
Cpr92A, mei-38, Myt1, CG15042, CG16711, Cp38, xit, Hecw, CG3698, Aplip1, BoYb, Unc-76, Sidpn, Ptpmeg2, fest, CG13996, CG13992, Gsc, CG7131, mRpL44, Tom70, NimB1, Ilp4, mRF1, IntS14,
PolG2, CG9747, CG18335, Cngl, CG13287, CG13919, Snx21, Ir7f, pcx, meigo, Elp5, CG12224, CG34298, CG2652, CG17145, PPO3, sli, Naa60, CG15459, zfh1, twf, CG5273, FBgn0034496, CG3281, Rgk2,
Dph3, in, LeuRS-m, CG10348, mst, Sras, CG6040, Nup133, CG32847, Rat1, RtcB, dsx-c73A, CG13982, Cph, Syx16, CG30350, Fcp1, CG13928, CG17726, RhoGAP100F, IntS11, CG4612, CG13720, Nf-YC, Sos,
CG11437, Rab6, Elal, CG8299, CG34135, CG1504, Pif1B, rha, CycB, CG14230, CG6683, CG31473, CG3610, CG15865, CG9673, CG3598, CG31926, ZAP3, CG34334, Twdlalpha, CG32599, CG13203, CG17985, Tb, CG32445,
ocm, CG9394, Sec71, CG14507, CG2278, PolA2, Dera, Syx8, Ada3, yellow-g2, CG7518, CG11695, ovo, Odc1, CG3699, CG13931, CG13049, Dhc62B, CG15892, TwdlR, mEFTu2, CG17575, PolZ1, Sas-4, Sce,
CG8003, CG3085, PolE2, CG11029, Ptp99A, gNacalpha, Lsp1beta, cN-IIIB, drpr, Or19b, cnc, AdoR, CG6220, kappaTry, PGRP-LB, CG14868, CG2006, Gmer, CG11788, CG6337, CG7685, Scgbeta, CG7465, lilli, RpL24-like,
Rh6, FBgn0053251, l(3)05822, CG11122, NC2alpha, U2A, loqs, Cyp308a1, Jon44E, Mal-A3, TyrRS, Srpk79D, CG3149, Hrs, Smyd4-2, TTLL3A, a6, noi, CG32603, CG4593, tap, f, CG15365, Nup35, CG15093,
CG30183, Sec31, CG14325, Dop2R, Cluap1, Prp19, CG4962, Rab9, CG15570, Pax, CG8892, CG13954, Pink1, Art7, CG7290, Ufsp1, Naa20B, CG9863, CG13082, Atg18a, CG7715, CG13917, Cpr30F, CG15120, Qsox1,
Nup58, CG12539, Lim3, Strica, Ance-4, Vps13B, CG14797, CG5539, eca, ind, CCKLR-17D1, mRpL9, E5, ND-B8, CG13175, defl, CG15356, CG7914, CG43102, raptor, Spn85F, Vps35, Rpt3R, CG11755, CG1575,
CG6729, CG2202, Pp4-19C, AIMP1, Stt3B, CG11663, Stacl, CG3402, CG13331, Madm, CG2854, CG10761, CG31068, shtd, CG9109, ro, CG17187, CG4707, CG7044, GCC88, ssp5, Spn27A, vnd, EMC8-9, CG12723,
Ude, CG12121, Smyd3, crn, CG13344, FBgn0050497, CG30503, Fbw5, CG15336, Fum3, Poc1, CG14054, CG13531, CG7953, HBS1, CG13760, CG2701, unc80, CG13560, phu, Rilpl, axo, GatC, Kif19A, Nle,
TfIIFbeta, CG9815, Arpc1, Wdr92, Gle1, hb, CG33191, CG4763, l(2)gd1, CG2218, Nep5, en, CG17450, CG13842, fz2, CG10555, CG14260, CG2616, Brd8, Hr3, CG13155, Bub1, CG4293, CG14408, mbo,
CG8366, Hyccin, CG43347, ATPsynF, Prosbeta2R2, Prp16, CG33695, CG16789, CG15046, CG6927, Msp300, Tnpo-SR, TyrRII, CG15082, Tmtc2, CG13359, LysE, PIG-Wb, RpL22-like, Smyd4-1, Gclc, Gdh, FBgn0032359, CG34202, Ddx1,
CG2926, CG18598, CG4194, Ank2, CG13947, bnb, epsilonCOP, IntS1, CG7135, CG17260, CG11674, CG31550, CG14634, puf, Cpr76Ba, Gbeta5, Aven, CG32483, btz, CG5781, obe, CG31551, MED17, Ak2, Polr2G,
CDK2AP1, CG43740, Sardh, CG9083, CG11590, ENGase, CG14834, CG10750, nec, TwdlM, Als2, CG32650, spd-2, spdo, Dnz1, PheRS-m, CG1324, CG14787, lky, CG7058, CG4020, CG15084, ftz, CG13005, rno,
Or42b, smal, CG10116, CG13728, Phf7, CG9570, CG8642, por, Droj2, rig, Ack-like, CG10814, alphaCOP, CG42366, Or45a, CG13607, CG14635, Hex-C, Lkb1, Trxr2, et, CG1368, CG3703, msl-3, rtet,
ea, CG13806, ImpL2, Traf4, Sec61gamma, CG12024, FBgn0039450, CG42346, Mo25, CG14339, CG31266, CG5026, CG4199, Alk, MED16, ctrip, CG1116, CG4198, Naxd, CG3511, CG32110, CG6409, CG1544, CG4393, CG7423,
CG33257, Act87E, Elo68alpha, Gpo2, Mmp1, sina, CG11911, Dbx, CG34375, Tasp1, wuho, TwdlW, Mcm6, CG3520, hng3, FBgn0052226, Setd3, CG15731, CG4860, obst-J, CG5644, grass, CG18179, CG5592, CG7142,
St1, heca, CG11635, CG30284, CG9886, kay, Mst98Cb, MED23, CG1827, CG17782, Oseg4, Gnptab, SIFa, CG15047, tomb, Papss, SerRS, spri, mRpL28, CG34296, Sk2, inv, Lsp2, CG32271, Gasz,
cpo, Vps25, Jon25Bii, Cp7Fb, CG33278, cos, Cap-D3, CG7745, woc, pita, mRpS35, nerfin-1, GatA, Tektin-C, Hsdl2, CG12773, CG10265, mus81, CG13575, CG12923, CG4577, fs(1)Yb, CG9107, cola, CG13404,
CG43658, CG31797, CG6299, amon, CG32793, Myo10A, TwdlP, TTLL6B, stv, CG11438, CG6362, CG13578, Hap40, CG17108, FBgn0261548, CG14515, asrij, CR33221, IntS2, CG10384, CG3032, Eps-15, slbo, pasha, CG14053,
CG13594, CG13305, Prosalpha4T2, MnM, CG14006, mtm, stl, Alp5, bumpel, cactin, CG7872, CG11983, CG17764, CG15142, CG14627, CG42747, Hey, Sas10, GCS2beta, VhaPPA1-1, CG1998, CG33127, morgue, CG6878, Rh4,
FBgn0024332, Gorab, CG6753, CG14866, CG10738, CG34330, CG42322, cad, CG14565, Rich, CG15167, Fit2, CG42675, Cog1, NimB2, CG8136, CG34180, laza, Mhcl, Vm26Aa, Cpsf100, Shark, CG13022, Ppi1, CG7080,
Nlg2, CG14221, Or19a, CG10864, CG14841, Arc1, CG32523, CG42399, CG34223, CG32454, Snapin, Glut3, CG1552, Osi22, Muc11A, POLDIP2, CG15878, bs, Xpac, CG42450, CG9445, Dhrs4, sns, CG32270, CG12320,
Adsl, Tango5, CG34461, CG17190, FBgn0004364, CG6833, CG6280, CG6094, CG3916, CG6290, SP555, CG3092, ND-42, CG32633, aurB, Dhdds, CG13133, dgt1, hdm, CG12035, CG16787, CG14246, Vha36-1, beat-VII, CG14695,
Mtpbeta, Hao, key, B-H1, CG14624, puml, p130CAS, CG10877, emp, Fbl6, CG42568, CG9706, BCAS2, FBgn0031842, Mal-A5, CG18788, nAChRalpha2, CG11226, rdgA, Osi6, CG3594, CG12239, Mst98Ca, CG3546, CG31937,
clos, Fip1, Nup107, Mur18B, CG13978, CG43736, HERC2, Dus4, CG2765, CG34396, CAH15, THADA, Gcn5, CG6664, plx, CG33128, exex, Cpr64Aa, Cyp6t3, CG6059, Klp3A, CG13390, CG6765, Boh1, Traf6,
cbc, CG13771, CG34324, CG11409, CG6654, CG32462, Spn42Da, Gapdh2, CG3795, Rrp4, Cdc45, kar, TyrR, CG2681, CG13154, CG13744, CG7488, CG11899, CG8043, ninaB, Dpy-30L1, Ice1, FBgn0035002, yellow-d, CG14043,
Fbxl4, CG11703, CG12590, Eogt, CG9521, Polr3D, Lrpprc2, CG9281, SdhB, swa, CG32221, GIIIspla2, CG32071, CG30423, AlaRS-m, Polr2C, trr, CG14658, Sh, Tpc2, PAN2, CG6592, tnc, Pde9, CG2604,
CG12056, SdhAL, PGS1, spirit, Cbp80, Dyro, Lmpt, Clp, CG11672, CG11370, Cad86C, Tgt, mtd, CG9098, Atg2, CG15651, CG2157, CG10405, Hou, CG7137, dpr8, stum, mRpS29, CG30020, CG32533,
CG11768, Dolk, Rcc1, Patsas, CG6660, FBgn0051728, CG14668, Dic1, yki, CG10859, CG14777, AhcyL1, Dnai2, Orc5, CG42741, Rpt4, Upf3, Nepl17, ValRS-m, CG14280, CG12057, His3.3B, cindr, CG8142, sima,
Apc2, CG7300, pit, CG3955, CG12171, fs(1)N, by, p47, Or7a, PPO2, CG17754, hale, Gfrl, CG32820, CG6769, kn, CG13054, synr, sage, Cpr64Ab, CG15439, CG31688, dpr16, Sodh2, CG31697,
MED18, bap, CG5267, ZC3H3, neb, Jon99Ciii, vret, Cep89, Uba4, CG5805, Adgf-E, CG13369, SerRS-m, FBgn0026370, CG15812, DIP-gamma, CG8841, CG15529, PH4alphaNE1, CG32772, D1, Prp40, mAcon1, CG31055, Prosalpha6T,
dwg, CG5281, Nopp140, CG14456, mRpL38, ksr, Acat1, CG11131, CG11694, CG9119, CG1695, CG17378, CG32834, PolG1, boly, CG1394, Hsc70-1, CG11168, loco, CG8187, CG11581, CG9890, ChLD3, Src42A, CG13409,
CG10628, CG17118, CG14564, tum, GlcT, Alp6, CG3124, CG2124, CG13023, CG33080, CG4563, CG3355, Osi7, Rpt3, Pgk, CG8420, Sol1, CG11170, CG3526, Kul, l(3)04053, HP1D3csd, sofe, fkh, CG9547,
RSG7, eIF2Bepsilon, CG13144, DAAM, Cpr35B, dachs, atlas, CG31637, Ipk2, CG3339, CG13983, CG34427, CG11403, robo1, Mical, ppk18, CG5112, CG13991, Sry-delta, CG18004, CG4374, CG30025, CG14982, jub, ru,
mRpS22, NitFhit, Der-2, Fgop2, CG13609, Ucp4A, ATP8A, ric8a, CG17440, CG15563, Rpn10, CG9331, Fntb, CG15533, WDR79, CG9147, I-2, CG31126, Roc1b, kek2, Osi11, Dscam2, CG5828, Eglp2, Ir62a,
CG14245, Hmgs, dtn, CG30384, FBgn0053139, Crtc, CG32812, CG15040, Ccp84Ag, CG13743, mab-21, Isha, CG12702, Ctf4, Alp12, CG32544, Hsp26, CG33233, CG2104, Ugalt, vib, na, CG1582, Fdh, CG1275,
Hmg-2, CG44422, CG8950, CG14840, Nox, phtm, Fum2, mEFTu1, Met, wrd, CG32104, CG13386, CG11474, CG11771, Ir60b, CG12204, tex, AlaRS, sut2, CG33654, Bx, CG3457, ND-B14.5A, Cpr60D, CHMP2B,
nvy, Rtel1, CG34179, CG17258, CG3108, CG2772, rn, Dph5, wkd, ca, Acbp4, AnxB10, gom, CG34409, GC, Ir68b, Nepl19, Cog3, CG9915, CG5276, CG4617, CG4982, CG31064, zetaTry, Cnx14D,
CG5103, IFT46, Tmc, Crtp, SmydA-3, Srlp, CG8419, CG32815, CG42271, Gr2a, TwdlK, CG14191, CG8312, CG13921, Prosbeta2R1, CG15740, CG42260, CG11898, Reps, CG6283, lbl, CG8132, wge, b, YME1L,
ND-18, Su(P), CG14780, CG17230, cato, FBgn0031308, rho-5, Yod1, Dgk, CG15646, Jon65Aiv, CG4658, slou, Slh, CG6923, CG6184, inaF-C, CG10561, Caper, Arc2, PolrMT, qkr58E-2, CG17572, CG3611, CG16935,
CG14629, Vsx1, Pex13, Ufsp2, Gint3, fws, CG31528, Fitm, CG5071, Sox21a, Trpm, ND-24L, Dr, Tmf, Pstk, Cyp6a22, TbCMF46, CG31157, RpS29, Jon66Ci, CG9471, CG32813, CG17658, CG12020, sinah,
phr, CG33772, meep, upd1, Nepl13, Amt, CG9444, Regnase-1, CG14232, CG7140, Pkg21D, car, CG13634, CG8617, CG8736, CG42749, Mthfs, hd, Irp-1A, CG2129, Trxr1, Rh2, IleRS-m, Kdm5, tweek,
Ppox, Rrp42, swif, B9d1, CG43163, CG8060, CG4360, CG6195, CG30467, CG12081, tzn, Mettl4, CG15431, CG30203, CG18135, CG3257, CG14756, Pi4KIIIalpha, CG5214, Ublcp1, CG31798, Bap170, Atx-1, Ube4A, CG11679,
Rpn1, CG9175, Rnp4F, Amy-d, CG7755, twi, CG8001, CG4781, per, CG17343, resilin, CG18870, Gadd45, CG12782, lncRNA:CR32160, CG6296, maf-S, CG6125, GNBP3, CG4836, CG7182, Pi3K59F, CG14194, CG32762, CG34277,
Sry-beta, CG8230, CG12446, CG15262, CG3184, CG5746, Jon25Bi, CG11417, Efhc1.2, Ser7, CG8818, Iris, Arp53D, CG11529, Pyroxd1, CG13334, CG6695, CG14341, Upf2, Iru, Tcs4, CG14204, Uba5, CG14052, CG9951,
SkpF, CG14244, Nost, CG7991, BBS1, apt, mof, Etfb, sro, Grik, Whamy, hng1, CG6873, Hr83, Ca-alpha1T, Nepl4, mRpL19, sip1, CG3548, CG17786, Alg12, Upf1, CG2964, CG5504, Loxl1,
danr, Nos, CG2898, CG30278, Lpt, Or22c, CG34460, Nemp, Vps29, Nuak, ATPsyngamma, Alp11, Ddrgk1, Nepl18, Hr38, CG15153, loopin-1, Prosbeta7, bgcn, Not10, CG5937, Dhc36C, rept, CG30412, Tsp42Ep,
Naa35, asun, galene, janA, Elba2, PCID2, CG3119, Tyler, FBgn0028904, CG11110, CG17776, Dscam3, UQCR-14L, Fatp3, pck, CG9917, pnut, CG16790, Zwilch, CG9436, RhoGAP5A, CG17193, Sec5, CG3544, CG9632,
sha, Spt7, CG3368, CG15605, Nmdar2, Seipin, brv3, CG4622, bsh, CG15803, CG42404, fd96Ca, Hakai, mRpL2, CG5167, CG31533, CG32944, robl22E, tipE, Tfb4, kek6, Cdc5, Arp8, topi, CG8028,
ND-B12, Mtmr6, Ranbp21, Cyfip, psd, CG4610, CG42541, CG14572, CG32024, CG7786, CG14650, Eglp1, betaTub85D, CG15706, wfs1, Mgat3, TfIIA-L, MetRS-m, larp, ND-75, Pgd, NimB4, lncRNA:CR46499, CycG, CG32686,
CG15395, CG31029, TwdlN, CG10274, CG42360, Nna1, CG6996, upd2, Oatp30B, Arc42, Scgdelta, CG9962, CG13239, CG14778, rempA, CG32052, CG30271, CG6661, Cdc23, CG5846, Jon99Fi, Rsph3, GABA-B-R3, CG42269, P5cr,
CG7829, Or43a, alpha4GT1, Cisd2, CG14440, CG5397, Pglym87, CG18735, Ote, Art6, CG30334, CG30001, Ssrp, Obp59a, HP1c, Spp, CG46025, CG4116, Pu, aPKC, wit, CG31542, CG13310, Psi, CG6083,
CG34404, CG14142, CG12091, CG9953, bw, Sptz, Cyp309a2, Gr21a, nord, CG33964, CG11178, Zip42C.1, CG7289, CG17982, Csk, CG42676, CG13073, CG9577, Tes, Elp3, CG30184, U4-U6-60K, CG7706, Rpn13, nur,
prd, Acox3, Cfp1, CG11927, alpha-PheRS, GckIII, CG15773, Kah, CG10165, l(1)G0469, S-Lap8, eIF4H2, CG4151, CG42594, CG17896, RabGGTb, Tusp, Orp8, CG31125, Klp59C, Wdr37, CG15717, Tsp42Ea, jvl, CG45105,
unpg, l(1)G0004, CG8891, Ten-a, wntD, Obp99b, CG5439, Cdk8, CG15550, CG4586, CG5321, TwdlH, TwdlO, ApepP, Cdk12, CG14354, pdm3, CG10959, TwdlJ, Sry-alpha, Kyat, angel, FipoQ, wdn, CG31636,
Eglp3, sinu, Unc-115b, Mur2B, brp, CG15643, FBgn0031781, Svil, Pal2, CG3062, CG6867, CG13924, CG7366, Hexo1, mamo, CG32425, sol, usp, Trhn, shu, CG42750, Ppat-Dpck, CG13930, CG13033, DCTN4-p62,
Lztr1, daw, CG10508, CG15236, Tim9b, Hmgcr, CG32163, CG6294, XRCC1, Snx17, Mlc-c, mrn, GluRS-m, CG11191, Sou, CG14005, CG3492, CG13563, dbe, spz3, Spn43Ad, Mau2, Kank, nonC, dmrt99B,
epsilonTry, CG3618, Nepl6, CG14803, CG9626, DCP1, CG12929, CG3502, Spn55B, CG4291, lolal, alphaTry, CG4101, CG11127, Rtnl1, CG17999, LUBEL, Zw, CG5623, Arr2, Cpr64Ac, CG2961, bin, repo, Nnp-1,
mask, CG15642, IntS4, CG13587, CG30098, CG5282, Pi4KIIalpha, CG7483, Mon1, CG11425, MED24, serp, BtbVII, Menl-2, AANATL2, Polr2F, Dys, CG6659, beat-VI, CG14218, CG30414, FBgn0042650, CG11449, Zw10, CG5466,
Tsf1, TwdlV, CG31548, Osi1, CG31913, lncRNA:CR32368, CG13367, Pus1, Pcd, MTF-1, CG43795, Nrx-1, Rgk1, ImpL1, CG2260, Trc8, Scm, CG9062, ana3, CG14418, opa, CG42284, CG13739, Ssadh, CG15549,
CG15873, for, HemK2, CG3587, ais, Twdlbeta, CG9727, CG15385, CG11162, Pgam5-2, CG14417, Obp19a, IntS12, Culd, Fife, Pisd, CG13227, wcd, CCKLR-17D3, mei-41, I-t, Ktl, SmydA-8, Br140, CG42361,
CG10597, CG3213, CG14636, dy, CG3760, Rpi, msopa, CG9184, CG3494, Elp4, fzr2, sced, GAA1, CG13326, CG33140, Gcna, yl, CG3706, CG6652, CG42663, CG8611, CG10646, CG12836, Pex12, CG17560,
Mct1, CG14042, CG17717, CG8206, l(2)dtl, Cpr72Ec, eve, CG11664, Cralbp, Idua, ND-30, CG9010, CG6565, CG43707, CG14011, eIF6, Nepl11, CG12321, CG11141, CG32369, CR33487, CG6495, Ocrl, CG7148, CG10914,
CG30460, CG32548, FucTD, CG2685, EndoG, nom, Cpr47Ef, Root, dec, Mgat1, CG11382, Gmap, CG8675, FBgn0028519, brun, TwdlC, Jon99Fii, CG13114, Pex5, Cyp6u1, FBgn0051210, Acp32CD, CG14015, Secp43, CG13727,
CG5126, CG6621, r-l, RhoGAP16F, schuy, CG15641, CG42449, Hmx, beg, CG12826, CG1971, Hsp67Ba, CG9222, dgt6, Ir60a, brn, CG15118, CG11060, CG7789, CG13679, Smox, CG43689, CG10459, Vti1a, CG14961,
CG1983, HDAC6, CG9826, CG33143, natalisin, CG42369, Nep7, nrv2, mRpL51, CG14839, VhaPPA1-2, CG11698, Cyp311a1, CG6607, vir, HLH3B, CG15784, hkb, CG15545, Try29F, CG13840, DnaJ-60, Osi9, CG1637, Cerk,
CheA29a, CG11356, Ostgamma, CG11858, Wsck, CG5098, ItgaPS5, Cpr49Aa, FoxK, stumps, Polr3A, Hsc70-4, DCTN2-p50, robl37BC, CG13004, Chi, CG17010, CG5984, CG30377, CG42383, fs(1)M3, Ctr9, CG2127, Snx1, CG1143,
CG30156, Jon25Biii, TwdlX, Rph, Phae1, yellow-g, Cp16, Rpn7, CG15269, CG11192, CG14573, CG32187, CG8773, AOX2, CG43897, Nt5c, iav, CG11585, 7B2, CG6696, CG32819, CG7101, kraken, feo, jet,
Srp72, Cyt-c1L, viaf, jing, CG6262, Patj, CG8093, Tango14, CG32808, CG34435, CG6793, ems, Atg14, CG31678, Dci, CG45263, Eip75B, CG4733, CG43078, CG3626, CG13810, CG5543, CG2076, Alas, LS2,
Rab3, CAH13, Dus2, Cpr47Ee, CG5641, twy, mtt, CG40486, CG4328, hiro, CG11406, CG16825, CG31639, Tango4, CG2258, CG4611, CG13551, Rab3-GEF, Nepl12, CG7017, lncRNA:CR31781, scny, CG7016, CG42534, cpx,
Nckx30C, CG13300, CG31546, CG42674, CG43980, OSCP1, CG13443, Rab27, CG14567, SiaT, CG6931, CG12170, Tpi, futsch, CG34302, CG18262, Hsl, REPTOR, CG12237, CG8728, snk, CG11378, BORCS5, CG31882, papi,
CG31296, Shab, FBgn0031159, CG9578, cic, MBD-R2, Snap29, CG15530, RpS5b, kat-60L1, gbb, Vps16B, Tsp42Eh, yellow-d2, CG32855, wake, CG2145, FBgn0024977, Tmem43, ppk9, CG17233, CG3309, CG15739, Naa20A, frtz,
CG3649, TwdlL, CG15473, CG6443, ana2, mldr, Alp8, Nsun2, mAChR-C, 5-HT2B, sens-2, CG8243, CG10347, CG14186, CG11693, CG5921, CG7860, CG31559, ph-d, Taf9, Osi12, CG16813, b6, CG2493, CG3081,
CG3650, dhd, Pi3K68D, dpr12, Sym, CG17724, O-fut2, CAP, CG1907, CG15528, CG1537, kek3, CG18641, tj, CG32564, CG9328, FBgn0265988, CG13748, Had2, BBS8, Hsp60A, CG12605, CG3270, CG6761, CG17377,
Nup37, ssp6, Sf3b1, CG2321, CG6295, CG3857, Vtld, Coq2, CG11327, escl, PCB, Rae1, CG3246, CG1620, CG3342, CG17777, CG13561, CG9173, stj, Polr3K, Pgant6, scrib, CG4558, CG15458, mus304,
Ptx1, CG2256, Mvd, Nt5b, CG4286, spir, CG2915, CG9426, CG14109, ash2, Dcp-1, Tti1, Crg-1, wash, CG15412, CG13516, CG32579, Pdp1, CG13989, prt, Rab32, RabX5, Atg4b, CG13751, CG13532,
pug, FBgn0033342, CG3713, Rbf, br, CG15861, ppk7, GM130, CG14073, Hasp, CG32591, dila, CG31176, CG13318, CG42240, Alr, CG4853, MED15, CG34417, uncNacbeta, CG30393, CG12194, CG18128, CG32681, Cep290,
Andorra, Spn28Dc, CG3793, Mlh1, Prosalpha4T1, hoe2, CG31007, CG6420, CG13708, Cyp4g15, Sugb, alph, CG13950, Cyp28c1, Ns3, FBgn0040237, Rab26, CG14785, Pka-R1, CG2061, CG11808, CG11125, sav, Optix, Wdr81,
CG8492, DUBAI, CG13622, Cc2d2a, gt, CG6277, Coprox, CG15599, Jon99Cii, Pex7, CG42331, CR33496, lbe, CG7069, CG2694, CG12496, TrpRS-m, Zasp52, Urod, Arr1, Inx6, CG2794, CG17841, CG15286, CG14185,
CG3803, Samtor, CG31538, CalpC, PK1-R, eEF1gamma, CG12111, ScsbetaG, ValRS, ppk3, CG14455, CG5608, CG11367, CG30491, Mlf, rumi, CG44153, FarO, tll, Dhc93AB, ND-51, CG15743, thoc5, Flacc, CG3483,
CG4390, CG32554, St3, CG5131, sna, Nfs1, CG7387, CG14607, CG31347, Tsp2A, CG6978, AANATL7, CG17141, CG31211, HPS1, Osbp, CG32668, CG13605, dpr5, hpo, Achl, kappaB-Ras, D2hgdh, Herc4, CG3700,
CG4382, CG8641, CG3640, sgg, VGAT, CG14262, CG6179, Obsc, CG17571, CG7824, Gapdh1, CG32447, CG7239, CG13358, Spn43Aa, Tssk, CG15506, Gr89a, CG10591, CG14717, Tsc1, Miga, CR10102, CG12883, Tcs5,
CG5225, Cp36, tou, CG31140, CG12147, CG11413, blow, CG11696, CG8329, Dgp-1, PGRP-SC1a, CG42302, bab1, CG8475, CG32121, CG7173, wapl, CG10512, CG13312, Gs1l, faf, CG13251, CG9192, CG34205, CG1233,
Cyp4d1, CG15337, rin, TP53INP, CG13872, Pfas, Cyp6g2, CG17237, CG17327, l(2)k09913, Neos, CG9903, Yp3, Tcs1, CG10958, Pmvk, Spn53F, CG8172, CG31102, Cpr23B, dor, Atu, CG30196, MTPAP, Prim2,
Ing3, Trf4-2, CG7271, Ncoa6, Prat, CG11584, Dyb, Incenp, alpha-Man-Ic, fu, png, Doa, Zpr1, fs(1)Ya, CG14984, CG8097, Alg10, CG10077, Klp59D, CG13685, Bre1, Swt1, CG43737, ALiX, Set2,
CG9133, MKP-4, Hers, nompC, CG3770, CG10694, CG8197, CG31183, CG14423, FBgn0064123, CG17249, CG7730, CG7714, Marcal1, CG33298, CG12288, CG15930, Top3beta, CG16989, Spn100A, CG14357, SNF4Agamma, Ccp84Ac, Nxt1, AgmNAT,
CG13627, CG15059, Aladin, CG13055, CG11655, Fst, FBgn0032276, CG42699, pwn, CG9522, ND-20L, CG7179, CG9581, BHD, CG32801, CG14223, Pif2, Edg78E, hop, pins, Prosbeta1, MED25, rush, CG9400, CG14718,
rec, ninaG, f-cup, TTLL3B, CG9672, Spase25, CG14907, Oseg2, CG18327, FBgn0039255, SerT, CG32269, Or2a, CG9215, CG30159, Pde6, CG5767, HIP, rdgC, lab, CG12259, Tm1, IPIP, dyw, CG4229,
Drice, CG13096, beta3GalTII, TRAM, CG13151, CG13955, CG42700, Eno, CG13042, CG31898, Past1, Pdfr, sif, CG9467, CG10035, CG31687, Obp19b, Ets65A, CG5196, KP78b, Spn43Ab, CG10444, CG15531, Nep4, CG4872,
CG15814, oxt, Ir76b, Shawn, Cpr72Ea, CG14566, Obp19d, Uba3, Ets21C, Vml, Lipt2, ecd, CG5742, NaCP60E, Ser8, Hsp68, Prosbeta5R1, Vsx2, Topors, eIF2A, CG30291, sug, l(2)09851, CG4000, NP15.6,
CG6276, Tgi, btsz, CkIIbeta2, EMC3, ND-B14.5AL, CG3662, CG30419, Spps, shop, Obp19c, Coq6, Mov10, MED30, kto, slmo, CG4461, CG4017, CG7298, Teh3, Gfat2, CG7889, CG3708, Sgp, CG17264,
GluRIIC, tau, Amy-p, csw
